Reaction: Peptidyl-carrier protein (MNXM162583) [side 1] + Pyrrole-2-carbonyl-[pcp] (MNXM7724) [side 1] = Peptidyl-carrier protein (MNXM162583) [side 2] + Pyrrole-2-carbonyl-[pcp] (MNXM7724) [side 2]
Mass and charge balanced. Transport between compartments.
Compounds:
- Peptidyl-carrier protein (MNXM162583; keggC:C21097), H4S*, charge 0, SMILES [H]S[*]([H])([H])[H]
- Pyrrole-2-carbonyl-[pcp] (MNXM7724; keggC:C12483), C5H4NOS*, charge 0, SMILES [*]SC(=O)C1=CC=CN1

The same reaction in each source database:
- KEGG: Pyrrole-2-carbonyl-[pcp] [inside] + Peptidyl-carrier protein [inside] <=> Pyrrole-2-carbonyl-[pcp] [outside] + Peptidyl-carrier protein [outside]

Names: pyrrole-2-carbonyl-[peptidyl-carrier protein]:[peptidyl-carrier protein] (pyrrole-2-carbonyl)transferase

Source identifiers: KEGG R06748#1
MetaNetX MNXR110504
